Pathway: peptidoglycan biosynthesis
Organism: Mycolicibacterium phlei (Mycobacterium phlei)

Class: Cell wall biogenesis

Member: UDP-N-acetylglucosamine 1-carboxyvinyltransferase, gene murA, UniProt O33160, EC 2.5.1.7
  phosphoenolpyruvate + UDP-N-acetyl-alpha-D-glucosamine = UDP-N-acetyl-3-O-(1-carboxyvinyl)-alpha-D-glucosamine + phosphate [RHEA:18681]
  Location: Cytoplasm
  Function: Cell wall formation. Adds enolpyruvyl to UDP-N-acetylglucosamine (By similarity).
